trimerelysin I
EC 3.4.24.52
Class: Hydrolases > Acting on peptide bonds (peptidases) > Metalloendopeptidases
Also called: Trimeresurus metalloendopeptidase I; hemorrhagic proteinase HR1A; hemorrhagic metalloproteinase HR1A; metalloproteinase HR1A

## Reaction
- Cleavage of only two bonds His10!Leu and Ala14!Leu in the insulin B chain

## Comment
- A 60 kDa hemorrhagic endopeptidase of pI 4.4 from the venom of the habu snake (Trimeresurus flavoviridis). In peptidase family M12 (astacin family)

## Orthologs
- trimerelysin I (K21897)

## History
- EC 3.4.24.52 created 1992

## References
- Omori-Satoh T and Sadahiro S. Resolution of the major hemorrhagic component of Trimeresurus flavoviridis venom into two parts. Biochim Biophys Acta 580:392-404 (1979) PMID:518906
- Yamakawa Y and Omori-Satoh T. The sites of cleavage in oxidized insulin-B chain by a hemorrhagic protease derived from the venom of the habu (Trimeresurus flavoviridis). Toxicon 26:227-31 (1988) PMID:3284004
- Takeya H et al. The complete amino acid sequence of the high molecular mass hemorrhagic protein HR1B isolated from the venom of Trimeresurus flavoviridis. J Biol Chem 265:16068-73 (1990) PMID:2398046
